Deleted entry
EC 6.1.1.28
